Organism: Homo sapiens

Receptors in cell-cell communication lists:
- ICAM3 (Intercellular adhesion molecule 3): listed by Cellinker (via LIANA), ConnectomeDB2025, ICELLNET (via LIANA), ICELLNET v2, NicheNet v2, connectomeDB2020; Cell adhesion; plasma membrane ligand; PMID 11257134, 10721994
- CEACAM1 (Cell adhesion molecule CEACAM1): listed by CellChatDB (via LIANA), CellChatDB v2, LIANA consensus, NicheNet v2; most lists have ligand and receptor the other way round; CEACAM signalling; cell-cell contact; PMID 16282604, 6246332
- ICAM1 (Intercellular adhesion molecule 1): listed by OmniPath ligrecextra

Ligand: CD209
Protein name: CD209 antigen